MNXR150012: [protein ADP-ribosylarginine] hydrolase

Reaction: ADP-beta-D-ribose (MNXM1104545) + Protein-L-arginine (MNXM146517) = N(omega)-(ADP-D-ribosyl)-L-arginine residue (MNXM726744) + H2O (WATER)
Not balanced or not checked.
EC numbers: 3.2.2.19 ([protein ADP-ribosylarginine] hydrolase)

The same reaction in each source database:
- MetaCyc ADP-RIBOSYLARGININE-HYDROLASE-RXN: a protein-Nomega-(ADP-D-ribosyl)-L-arginine + H2O => ADP-D-ribose + a [protein]-L-arginine
